Candidate Homo sapiens genes, from OCR of the figure and alias matching: WDTC1, XYLB

Caption: Metabolic pathways for biosynthesis of P(3HB) in recombinant R. eutropha strain from glucose and xylose as carbon sources used in this study. The overall metabolic pathway is shown together with the introduced metabolic pathways for the production of P(3HB). Xylulose 5-phosphate is generated by E. coli xylose isomerase (xylA) and xylulokinase (xylB). 3-Hydroxybutyryl-CoA is generated by R. eutropha β-ketothiolase (phaA) and acetoacetyl-CoA reductase (phaB). In R. eutropha strain, all the genes involved in PHA biosynthesis are in the chromosomal DNA except the xylAB gene encoding E. coli xylose isomerase and xylulokinase, which is additionally expressed by the introduction of pKM212-XylAB
Paper: Recombinant Ralstonia eutropha engineered to utilize xylose and its use for the production of poly(3-hydroxybutyrate) from sunflower stalk hydrolysate solution. Hee Su Kim, et al. Microb Cell Fact. 2016;15:95. PMC4893272, F2
Pathway figure: Metabolic pathways for biosynthesis of P(3HB) in recombinant R
